ACAD10: innate immunity interactions
Curated in InnateDB. Organism: Homo sapiens.

- APP physically associates with ACAD10 (physical association). protein array, PMID 21832049